Curated chemical-gene interactions, Comparative Toxicogenomics Database
Organism: Homo sapiens

The compound results in decreased expression of mRNA:
- MUC1 (PMID 21060261)

The compound results in decreased expression of protein:
- MUC16 (PMID 21060261)

Compound: Contact Lens Solutions (MeSH D018639)
